Caption: Enzymatic pathways for oxidation of electrochemically reduced tetrathionate. Tetrathionate (S4O62-) is oxidized by a membrane-bound Tetrathionate hydrolase (TTH) to sulfate and thioperoxymonosulfate (S3O32-) which spontaneously dissociates into sulfur (S0) and thiosulfate (S2O32-). (a) Thiosulfate is oxidized via the Sox pathway, similar to that shown in Fig. a. However, an additional oxidation step, catalyzed by SoxB at the beginning of the pathway, releases an additional sulfate molecule, that can also be recycled back to tetrathionate via cathode reduction. (b) Elemental sulfur is converted to sulfide by the Dissimilatory sulfite reductase (Dsr), then following the pathway shown is Fig. b, sulfide is oxidized to sulfate. This cycle is completed when sulfate is electrochemically reduced back to tetrathionate at the cathode
Paper: Electrical energy storage with engineered biological systems. Farshid Salimijazi, et al. J Biol Eng. 2019;13:38. PMC6499964, F3
Pathway figure: Enzymatic pathways for oxidation of electrochemically reduced tetrathionate
